# Rap guanine nucleotide exchange factor 3 (gene RAPGEF3, UniProt O95398, HMDBP02762, locus 12q13.1); also called EPAC 1, Exchange factor directly activated by cAMP 1, Exchange protein directly activated by cAMP 1, Rap1 guanine-nucleotide-exchange factor directly activated by cAMP, cAMP-GEFI, cAMP-regulated guanine nucleotide exchange factor I

Organism: Homo sapiens
Location: Endomembrane system
General function: Involved in cAMP-dependent protein kinase regulator activity
Specific function: Guanine nucleotide exchange factor (GEF) for RAP1A and RAP2A small GTPases that is activated by binding cAMP
Domains: cNMP_binding (PF00027), RasGEF (PF00617), RasGEF_N (PF00618), DEP (PF00610)

## Pathways
Intracellular Signalling Through Adenosine Receptor A2a and Adenosine (SMP00320); Intracellular Signalling Through Adenosine Receptor A2b and Adenosine (SMP00321)

## Associated metabolites
Cyclic AMP; Guanosine triphosphate; Guanosine diphosphate; Guanosine monophosphate

## Gene Ontology
Component: cell part; intracellular; camp-dependent protein kinase complex; protein complex; macromolecular complex
Function: guanyl-nucleotide exchange factor activity; gtpase regulator activity; nucleoside-triphosphatase regulator activity; camp-dependent protein kinase regulator activity; protein kinase regulator activity; kinase regulator activity; enzyme regulator activity
Process: regulation of biological process; regulation of metabolic process; regulation of cellular protein metabolic process; regulation of protein modification process; regulation of protein amino acid phosphorylation; biological regulation; regulation of cellular metabolic process; regulation of cell communication; regulation of small gtpase mediated signal transduction; regulation of signal transduction; small gtpase mediated signal transduction; intracellular signal transduction; regulation of cellular process; signal transduction; signaling pathway; signaling; intracellular signaling pathway

## References
PMID 15489334, PMID 16541075, PMID 9856955, PMID 9853756, PMID 10777494, PMID 12469113